EC 1.5.1.23: tauropine dehydrogenase

Reaction catalysed:
- tauropine + NAD(+) + H2O = taurine + pyruvate + NADH + H(+)
Comments:
- In the reverse reaction, alanine can act instead of taurine, more slowly, and 2-oxobutanoate and 2-oxopentanoate can act instead of pyruvate.
Class: Oxidoreductases (EC 1.-.-.-) > Acting on the CH-NH group of donors (EC 1.5.-.-) > With NAD(+) or NADP(+) as acceptor (EC 1.5.1.-)
Rhea reactions: tauropine + NAD(+) + H2O = taurine + pyruvate + NADH + H(+) (RHEA:12580)

Swiss-Prot proteins (1 in 1 organisms):
- Arabella iricolor (Opal worm): tadh (Q8T882)
